# Polycomb repressive complex 1, RING2-PCGF2-CBX8-PHC3 variant
Organism: Homo sapiens
Complex Portal accession: CPX-7535
Also called: RING1B-PCGF2-CBX8-PHC3 complex; cPRC1.2 complex; Canonical PRC1 complex

E3 ubiquitin-protein ligase that acts as a transcriptional repressor by mediating the monoubiquitination of Lys-119 of histone H2A, compacting chromatin, stalling RNA polymerase II and transcriptionally silencing genes. CBX8 appears to be active during mitosis and interacts with the phosphatidylinositol 3,4,5-trisphosphate 3-phosphatase and dual-specificity protein phosphatase PTEN (P60484).

Properties: The RING2 and PCGF component associate through extensive contacts between partially hydrophilic surfaces of their RING fingers, forming a heterodimeric RING ubiquitin ligase. The Ub-like motif in RING1 binds the CBX protein. Ub-like motifs of PCGF2/4 proteins bind PHC family members. PRC1 aggregates may form in a cooperativity-driven, hierarchical manner, for example through heterodimerization of RING1-RING2. MBT domain (IPR004092) proteins are often found associated with these complexes.

Gene Ontology: heterochromatin formation (GO:0031507); chromatin (GO:0000785); PRC1 complex (GO:0035102); negative regulation of DNA-templated transcription (GO:0045892); histone ubiquitin ligase activity (H2A-K119 specific) (GO:0140862)

Components:
1. PCGF2 (Polycomb group RING finger protein 2, UniProt P35227)
2. PHC3 (Polyhomeotic-like protein 3, UniProt Q8NDX5)
3. RNF2 (E3 ubiquitin-protein ligase RING2, UniProt Q99496)
4. CBX8 (Chromobox protein homolog 8, UniProt Q9HC52)

EC: 2.3.2.27
Evidence: biological system reconstruction evidence based on inference from background scientific knowledge used in manual assertion (ECO:0005547)
References: PMID 34009336, PMID 33202645, PMID 34680880, PMID 34592789, PMID 28087428